Nitrofurazone (USP)
KEGG drug D00862
Also called: Nitrofural (INN); Furacin (TN)

Properties
  Formula: C6H6N4O4
  Exact mass: 198.0389
  Mol weight: 198.1362

Efficacy
  Antibacterial

Class
  Antibacterial
  DG01553  5-Nitrofuran antibacterial

Classification
  Anatomical Therapeutic Chemical (ATC) classification > B BLOOD AND BLOOD FORMING ORGANS > B05 BLOOD SUBSTITUTES AND PERFUSION SOLUTIONS > B05C IRRIGATING SOLUTIONS > B05CA Antiinfectives > B05CA03 Nitrofural
  Anatomical Therapeutic Chemical (ATC) classification > D DERMATOLOGICALS > D08 ANTISEPTICS AND DISINFECTANTS > D08A ANTISEPTICS AND DISINFECTANTS > D08AF Nitrofuran derivatives > D08AF01 Nitrofural
  Anatomical Therapeutic Chemical (ATC) classification > D DERMATOLOGICALS > D09 MEDICATED DRESSINGS > D09A MEDICATED DRESSINGS > D09AA Medicated dressings with antiinfectives > D09AA03 Nitrofural
  Anatomical Therapeutic Chemical (ATC) classification > P ANTIPARASITIC PRODUCTS, INSECTICIDES AND REPELLENTS > P01 ANTIPROTOZOALS > P01C AGENTS AGAINST LEISHMANIASIS AND TRYPANOSOMIASIS > P01CC Nitrofuran derivatives > P01CC02 Nitrofural
  Anatomical Therapeutic Chemical (ATC) classification > S SENSORY ORGANS > S01 OPHTHALMOLOGICALS > S01A ANTIINFECTIVES > S01AX Other antiinfectives > S01AX04 Nitrofural
  Anatomical Therapeutic Chemical (ATC) classification > S SENSORY ORGANS > S02 OTOLOGICALS > S02A ANTIINFECTIVES > S02AA Antiinfectives > S02AA02 Nitrofural
  Drug groups > Antibacterial > DG01553  5-Nitrofuran antibacterial
  Antimicrobials > Antibacterials > Bactericidal action > 5-Nitrofurans
  Antimicrobials > Antiparasitics > Agents against Leishmaniasis and Trypanosomiasis > Nitrofuran derivatives
  Antimicrobials abbreviations > Antibacterials > Bactericidal action > 5-Nitrofurans

Comment
  Nitrofuran derivative
  Same as: C08042
  ATC code: B05CA03 D08AF01 D09AA03 P01CC02 S01AX04 S02AA02

Cross-references
  CAS: 59-87-0
  PubChem: 7847927
  ChEBI: 44368
  PDB-CCD: NFZ[PDBj]
  LigandBox: D00862
  NIKKAJI: J1.921F
